CA9: pathway-derived functional interactions
Reactome functional interaction network. Organism: Homo sapiens.

- CA9 is acted on by [expression control] ELK1, EPAS1, HIF1A, SP3, TFAP2A.